Pathway figure: Proposed biosynthetic pathway for MELs
Paper: Moesziomyces antarcticus MMF1 Has a Role in the Secretion of Mannosylerythritol Lipids. Yuze Xu, et al. Microorganisms. 2025 Jul;13(7). PMC12299085, F1

Caption: The proposed biosynthetic pathway for MELs. Formation of Mannosylerythritol with GDP-Mannose and erythritol, catalyzed by mannosyltransferase Emt1; transfer of acyl group to C2’ and C3’ of mannose ring, catalyzed by acyltransferases Mac1/Mac2; transfer of acetyl groups to C4’ and C6’ by acetyltransferase Mat1; export of MELs by putative exporter Mmf1
